Pathway figure: Schematic of the synthetic pathway of the biotin pimeloyl moiety in E
Paper: The BioC O-Methyltransferase Catalyzes Methyl Esterification of Malonyl-Acyl Carrier Protein, an Essential Step in Biotin Synthesis. Steven Lin, et al. J Biol Chem. 2012 Oct 26;287(44):37010-37020. PMC3481302, F1

Caption: Schematic of the synthetic pathway of the biotin pimeloyl moiety in E. coli. The pathway proceeds from A to D. The methyl groups are colored gray. A, the biotin synthetic pathway is initiated by BioC-catalyzed methyl transfer from SAM to malonyl-ACP. B, the malonyl ACP methyl ester enters the fatty acid synthetic cycle as the primer. Two rounds of the fatty acid chain elongation cycle gives pimeloyl-ACP methyl ester. C, pimeloyl-ACP methyl ester is hydrolyzed by BioH to form pimeloyl-ACP, which is a substrate for BioF. D, BioF begins assembly of the biotin rings by catalyzing the pyridoxal phosphate-dependent decarboxylative condensation of pimeloyl-ACP and l-alanine. KAPA, 7-keto-8-amino-pelargonic acid (also called 8-amino-7-oxononanois acid). The pathway is given in greater detail in Refs. and .
